Increased intestinal monitor peptide level
Key event 1721, AOP-Wiki

Level of organisation: Organ
Upstream events: Trypsin inhibition
Downstream events: Increased blood CCK level
Taxa (evidence): Homo sapiens (low), Macaca fascicularis (low), Rattus norvegicus (high), Mus musculus (high)
Life stages: All life stages (high)
Sex: Mixed (high)

Part of:
- Trypsin inhibition leading to pancreatic acinar cell tumors (AOP 316, as key event)

How it works:
Trypsin-mediated feedback regulation of pancreatic exocrine secretion is commonly found among vertebrate species.
In rats, trypsin-sensitive monitor peptide (MP), a pancreatic soluble trypsin inhibitor (TI) found in pancreatic juice that protects against trypsin-induced auto-injury [Iwai K et al, 1987; Iwai K et al, 1988; Tsuzuki S et al, 1991; Tsuzuki S et al, 1992], plays a major role in stimulating pancreatic exocrine secretion via cholecystokinin (CCK) release [Miyasaka K et al, 1989; Fushiki T et al, 1989; Miyasaka K and Funakoshi A, 1998].
MP is a peptide consisting of 61 amino acids with a molecular weight of approximately 6000 and is secreted from pancreatic acinar cells along with other pancreatic enzymes [Iwai K et al, 1987].MP is reported to have trypsin inhibitory activity [Lin YZ et al, 1990], and it forms complexes with trypsin in the empty intestine, similar to other pancreatic soluble TIs [Voet D and Voet JG, 1995], which keeps the intestinal level of free MP low. However, once the gastric contents are transported to the small intestine, secretion of the pancreatic proteases with MP are induced, where trypsin is used for protein hydrolysis, and the level of free MP is subsequently increased [Iwai K et al, 1988; Graf R, 2006]. The increased MP level stimulates CCK release from I cells lining the small intestinal mucosa via MP receptors [Liddle RA et al, 1992; Yamanishi R et al, 1993; Yamanishi R et al, 1993; Liddle RA et al, 1992], and the resulting increase in CCK stimulates exocrine secretion from the pancreas. MP secretion is simultaneously increased to stimulate CCK release further. Therefore, MP-mediated regulation of trypsin and related proteases appears to act via a positive feedback loop as long as duodenal contents remain to consume trypsin for proteolysis.
In accordance with the increased secretion of pancreatic enzymes, proteolysis of the intestinal contents lowers protein levels in the intestinal lumen, which once again lowers the intestinal level of free MP due to the excess of trypsin. CCK release is decreased in accordance with the decreased intestinal MP level, followed by a decrease in pancreatic exocrine secretion [Liddle RA, 1995; Miyasaka K and Funakoshi A, 1998].
After ingestion of raw soya flour, which contains trypsin inhibitory activity, or TIs such as camostat, TI–trypsin complexes are formed, and the intestinal level of free MP is increased to stimulate CCK release [Yamanishi R et al, 1993], increasing the blood CCK level. Increased CCK further stimulates MP as well as other pancreatic enzymes via positive feedback regulation [Liddle RA, 1995].

How it is measured or detected:
No literatures that describe the methods of measuring intestinal concentration of MP are found although some authors reported the isolation and measurement of MP from synthesis reaction solution, pancreas or pancreatic juice.
Synthesized crude peptides were eluted through gel filtration chromatography. PSTI-I-specific peak was confirmed by mas spectrometric measurement and analytical HPLC was performed [Graf R et al, 2003].
In rats fed control and high protein diets, zymogen granules were isolated and concentrations of MP and PSTI-II in zymogen granules can be determined by HPLC [Tsuzuki S et al, 1991].
Rat anionic trypsinogen and a pancreatic secretory trypsin inhibitor were purified from the pure pancreatic juice of rats by reverse-phase HPLC [Iwai K et al, 1987].

Taxonomic applicability:
Feedback regulation of pancreatic enzyme secretion mediated by trypsin-sensitive intestinal peptides other than MP has been reported in mammals. Such peptides include luminal CCK-releasing factors (LCRFs) secreted by duodenal mucosal cells in response to intestinal diet in some mammalian species including rats, pigs (diazepam-binding inhibitor) and humans [Miyasaka K and Funakoshi A, 1998; Wang Y, 2002; Wang BJ and Cui ZJ, 2007]. In humans, different from rodents, LCRF is not secreted spontaneously in the intestine, however luminal amino acids and fatty acids were reported to induce CCK release [Liddle RA, 1997].
MP is one of pancreatic soluble TIs (PSTIs), which are found in the pancreatic juice of many mammalian species including pigs, dogs, and humans [Greene LJ et al, 1968; Pubols MH et al, 1974; Eddeland A and Ohlsson K, 1976; Kikuchi N et al, 1985]. Secreted PSTIs bind tightly to trypsin to protect against trypsin-induced auto-injury in the pancreas and intestinal tracts [Voet D and Voet JG, 1995].
In rats, two types of PSTIs have been isolated: MP (or PSTI-I) and PSTI-II [Tsuzuki S et al, 1991; Tsuzuki S et al, 1992]. Both are similar in amino acid sequence; however, the former directly stimulates CCK release from intestinal CCK I cells via their surface MP receptors [Yamanishi R et al, 1993], whereas the latter does not [Guan D et al, 1990].
Human PSTIs do not directly stimulate CCK release from intestinal mucosal cells [Miyasaka K et al, 1989], and no PSTI except MP has been reported to stimulate CCK release.

References:
1. Eddeland A, Ohlsson K: Purification of canine pancreatic secretory trypsin inhibitor and interaction in vitro with complexes of trypsin-alpha-macroglobulin.. Scand J Clin Lab Invest 36:815-820,1976
2. Fushiki T, Kajiura H, Fukuoka S, Kido K, Semba T, Iwai K: Evidence for an intraluminal mediator in rat pancreatic enzyme secretion: reconstitution of the pancreatic response with dietary protein, trypsin and the monitor peptide.. J Nutr 119:622-627,1989
3. Graf R, Klauser S, Fukuoka SI, Schiesser M, Bimmler D: The bifunctional rat pancreatic secretory trypsin inhibitor/monitor peptide provides protection against premature activation of pancreatic juice. Pancreatology 3:195-206,2003
4. Graf R, Bimmler D: Biochemistry and biology of SPINK-PSTI and monitor peptide.. Endocrinol Metab Clin North Am 35:333-43, ix,2006
5. Greene LJ, DiCarlo JJ, Sussman AJ, Bartelt DC: Two trypsin inhibitors from porcine pancreatic juice. J Biol Chem 243:1804-1815,1968
6. Guan D, Ohta H, Tawil T, Liddle RA, Green GM: CCK-releasing activity of rat intestinal secretion: effect of atropine and comparison with monitor peptide. Pancreas 5:677-684,1990
7. Iwai K, Fukuoka S, Fushiki T, Tsujikawa M, Hirose M, Tsunasawa S, Sakiyama F: Purification and sequencing of a trypsin-sensitive cholecystokinin-releasing peptide from rat pancreatic juice. Its homology with pancreatic secretory trypsin inhibitor.. J Biol Chem 262:8956-8959,1987
8. Iwai K, Fushiki T, Fukuoka S: Pancreatic enzyme secretion mediated by novel peptide: monitor peptide hypothesis. Pancreas 3:720-728,1988
9. Kikuchi N, Nagata K, Yoshida N, Ogawa M: The multiplicity of human pancreatic secretory trypsin inhibitor. J Biochem 98:687-694,1985
10. Liddle RA, Misukonis MA, Pacy L, Balber AE: Cholecystokinin cells purified by fluorescence-activated cell sorting respond to monitor peptide with an increase in intracellular calcium. Proc Natl Acad Sci U S A 89:5147-5151,1992
11. Liddle RA: Regulation of cholecystokinin secretion by intraluminal releasing factors. Am J Physiol 269:G319-27,1995
12. Liddle RA: Cholecystokinin cells. Annu Rev Physiol 59:221-242,1997
13. Lin YZ, Isaac DD, Tam JP: Synthesis and properties of cholecystokinin-releasing peptide (monitor peptide), a 61-residue trypsin inhibitor. Int J Pept Protein Res 36:433-439,1990
14. Miyasaka K, Nakamura R, Funakoshi A, Kitani K: Stimulatory effect of monitor peptide and human pancreatic secretory trypsin inhibitor on pancreatic secretion and cholecystokinin release in conscious rats. Pancreas 4:139-144,1989
15. Miyasaka K, Funakoshi A: Luminal feedback regulation, monitor peptide, CCK-releasing peptide, and CCK receptors. Pancreas 16:277-283,1998
16. Pubols MH, Bartelt DC, Greene LJ: Trypsin inhibitor from human pancreas and pancreatic juice. J Biol Chem 249:2235-2242,1974
17. Tsuzuki S, Fushiki T, Kondo A, Murayama H, Sugimoto E: Effect of a high-protein diet on the gene expression of a trypsin-sensitive, cholecystokinin-releasing peptide (monitor peptide) in the pancreas. Eur J Biochem 199:245-252,1991
18. Tsuzuki S, Miura Y, Fushiki T, Oomori T, Satoh T, Natori Y, Sugimoto E: Molecular cloning and characterization of genes encoding rat pancreatic cholecystokinin (CCK)-releasing peptide (monitor peptide) and pancreatic secretory trypsin inhibitor (PSTI). Biochim Biophys Acta 1132:199-202,1992
19. Voet D, Voet JG: Biochemistry (2nd ed.). John Wiley & Sons (pp) 396-400,1995
20. Wang Y, Prpic V, Green GM, Reeve JR Jr, Liddle RA: Luminal CCK-releasing factor stimulates CCK release from human intestinal endocrine and STC-1 cells.. Am J Physiol Gastrointest Liver Physiol 282:G16-22,2002
21. Wang BJ, Cui ZJ: How does cholecystokinin stimulate exocrine pancreatic secretion? From birds, rodents, to humans. Am J Physiol Regul Integr Comp Physiol 292:R666-78,2007
22. Yamanishi R, Kotera J, Fushiki T, Soneda T, Iwanaga T, Sugimoto E: Characteristic and localization of the monitor peptide receptor. Biosci Biotechnol Biochem 57:1153-1156,1993
23. Yamanishi R, Kotera J, Fushiki T, Soneda T, Saitoh T, Oomori T, Satoh T, Sugimoto E: A specific binding of the cholecystokinin-releasing peptide (monitor peptide) to isolated rat small-intestinal cells. Biochem J 291 ( Pt 1):57-63,1993